tRNA Ala
KEGG ortholog K14218
Symbol: tRNA-Ala

Pathways
* Aminoacyl-tRNA biosynthesis (map00970)

Functional classification
* KEGG Orthology (KO) > Brite Hierarchies > RNA family > Non-coding RNAs
* Non-coding RNAs > Transfer RNA

Genes in model organisms
* Homo sapiens (human): TRA-AGC11-1, TRA-AGC8-1, TRA-CGC3-1, TRA-CGC4-1, TRA-AGC6-1, TRA-AGC4-1, TRA-AGC5-1, TRA-AGC13-2, TRA-TGC5-1, TRA-TGC6-1, TRA-AGC7-1, TRA-AGC2-1, TRA-AGC12-3, TRA-TGC2-1, TRA-AGC15-1, TRA-AGC10-1, TRA-TGC1-1, TRA-AGC9-1, TRV-AAC6-1, TRA-TGC3-2, TRA-TGC3-1, TRA-AGC2-2, TRA-AGC3-1, TRA-CGC1-1, TRA-TGC4-1, TRA-AGC1-1, TRA-AGC14-1, TRA-AGC12-1, TRA-CGC5-1, TRA-AGC8-2, TRA-CGC2-1, TRA-AGC14-2, TRA-AGC24-1, TRNAA-AGC, MT-TA, TRA-TGC7-1
* Mus musculus (house mouse): mt-Ta
* Drosophila melanogaster (fruit fly): trnA
* Caenorhabditis elegans (nematode): CELE_B0491.11, C28A5.10, C56G3.3, F15B9.14, F15G9.8, F15G9.9, F34H10.7, F44A2.10, K02A4.4, K06A4.13, M03A1.12, T08A9.15, CELE_Y105C5A.1277, Y37A1B.334, Y38E10A.31, Y7A9D.62, ZK622.8
* Saccharomyces cerevisiae (budding yeast): TGA1, YNCD0004W, YNCE0016C, YNCF0011C, YNCG0034W, YNCG0036W, YNCH0006C, YNCJ0005C, YNCK0008W, YNCK0019W, YNCL0004C, YNCL0035C, YNCM0018C, YNCM0035C, YNCO0029C, YNCP0022W, tA(UGC)Q
* Arabidopsis thaliana (thale cress): AT1G06610, AT1G07580, AT1G08870, AT1G13840, AT1G13850, AT1G26490, AT1G54670, AT1G64420, AT2G02600, AT2G02900, AT2G03490, AT2G22580, AT2G30850, AT2G47100, AT3G28685, AT3G28695, AT3G61755, AT3G62245, AT3G63003, AT3G63006, AT4G11355, AT4G12065, AT4G23915, AT4G26675, AT4G27885, AT5G01365, AT5G07675, AT5G08075, AT5G39895, AT5G43455, AT5G55505, AT5G60963, AT5G61445, trnA
* Escherichia coli K-12 MG1655: alaV, alaX, alaW, alaU, alaT
* Bacillus subtilis subsp. subtilis 168: trnJ-Ala, trnI-Ala, trnO-Ala, trnB-Ala, trnSL-Ala1, trnA-Ala
* Rattus norvegicus (rat): Trna
* Danio rerio (zebrafish): mt-ta
* Schizosaccharomyces pombe (fission yeast): SPOM_SPCTRNAALA.12, SPOM_SPBTRNAALA.11, SPOM_SPBTRNAALA.10, SPOM_SPBTRNAALA.09, SPOM_SPBTRNAALA.08, SPOM_SPBTRNAALA.07, SPOM_SPATRNAALA.01, SPOM_SPATRNAALA.05, SPOM_SPATRNAALA.04, scn2, SPOM_SPATRNAALA.06, scn1, ScpofMt36
* Oryza sativa japonica (Japanese rice): OrsajCt150, OrsajCt156
* Mycobacterium tuberculosis H37Rv: alaT, alaV, alaU
* Pseudomonas aeruginosa PAO1: PA0668.3, PA3133.2, PA3133.4, PA4280.3, PA4690.3, PA5369.3
* Synechocystis sp. PCC 6803: trnA-CGC, trnA-GGC, trnA-UGC
